N-(1,3-dimethylbutyl)-N'-phenyl-p-phenylenediamine quinone (part 2 of 8)
Mus musculus, Comparative Toxicogenomics Database, MeSH C000729973

- [N-(1,3-dimethylbutyl)-N'-phenyl-1,4-phenylenediamine results in increased abundance of N-(1,3-dimethylbutyl)-N'-phenyl-p-phenylenediamine quinone] which results in decreased expression of CBX5 mRNA (PMID 38574660)
- [N-(1,3-dimethylbutyl)-N'-phenyl-1,4-phenylenediamine results in increased abundance of N-(1,3-dimethylbutyl)-N'-phenyl-p-phenylenediamine quinone] which results in increased expression of CBY3 mRNA (PMID 38574660)
- [N-(1,3-dimethylbutyl)-N'-phenyl-1,4-phenylenediamine results in increased abundance of N-(1,3-dimethylbutyl)-N'-phenyl-p-phenylenediamine quinone] which results in increased expression of CC2D1A mRNA (PMID 38574660)
- [N-(1,3-dimethylbutyl)-N'-phenyl-1,4-phenylenediamine results in increased abundance of N-(1,3-dimethylbutyl)-N'-phenyl-p-phenylenediamine quinone] which results in increased expression of CCDC13 mRNA (PMID 38574660)
- [N-(1,3-dimethylbutyl)-N'-phenyl-1,4-phenylenediamine results in increased abundance of N-(1,3-dimethylbutyl)-N'-phenyl-p-phenylenediamine quinone] which results in increased expression of CCDC151 mRNA (PMID 38574660)
- [N-(1,3-dimethylbutyl)-N'-phenyl-1,4-phenylenediamine results in increased abundance of N-(1,3-dimethylbutyl)-N'-phenyl-p-phenylenediamine quinone] which results in decreased expression of CCDC160 mRNA (PMID 38574660)
- [N-(1,3-dimethylbutyl)-N'-phenyl-1,4-phenylenediamine results in increased abundance of N-(1,3-dimethylbutyl)-N'-phenyl-p-phenylenediamine quinone] which results in increased expression of CCDC166 mRNA (PMID 38574660)
- [N-(1,3-dimethylbutyl)-N'-phenyl-1,4-phenylenediamine results in increased abundance of N-(1,3-dimethylbutyl)-N'-phenyl-p-phenylenediamine quinone] which results in increased expression of CCDC179 mRNA (PMID 38574660)
- [N-(1,3-dimethylbutyl)-N'-phenyl-1,4-phenylenediamine results in increased abundance of N-(1,3-dimethylbutyl)-N'-phenyl-p-phenylenediamine quinone] which results in increased expression of CCDC184 mRNA (PMID 38574660)
- [N-(1,3-dimethylbutyl)-N'-phenyl-1,4-phenylenediamine results in increased abundance of N-(1,3-dimethylbutyl)-N'-phenyl-p-phenylenediamine quinone] which results in increased expression of CCDC185 mRNA (PMID 38574660)
- [N-(1,3-dimethylbutyl)-N'-phenyl-1,4-phenylenediamine results in increased abundance of N-(1,3-dimethylbutyl)-N'-phenyl-p-phenylenediamine quinone] which results in increased expression of CCDC187 mRNA (PMID 38574660)
- [N-(1,3-dimethylbutyl)-N'-phenyl-1,4-phenylenediamine results in increased abundance of N-(1,3-dimethylbutyl)-N'-phenyl-p-phenylenediamine quinone] which results in increased expression of CCDC188 mRNA (PMID 38574660)
- [N-(1,3-dimethylbutyl)-N'-phenyl-1,4-phenylenediamine results in increased abundance of N-(1,3-dimethylbutyl)-N'-phenyl-p-phenylenediamine quinone] which results in increased expression of CCDC200 mRNA (PMID 38574660)
- [N-(1,3-dimethylbutyl)-N'-phenyl-1,4-phenylenediamine results in increased abundance of N-(1,3-dimethylbutyl)-N'-phenyl-p-phenylenediamine quinone] which results in decreased expression of CCDC25 mRNA (PMID 38574660)
- [N-(1,3-dimethylbutyl)-N'-phenyl-1,4-phenylenediamine results in increased abundance of N-(1,3-dimethylbutyl)-N'-phenyl-p-phenylenediamine quinone] which results in decreased expression of CCDC69 mRNA (PMID 38574660)
- [N-(1,3-dimethylbutyl)-N'-phenyl-1,4-phenylenediamine results in increased abundance of N-(1,3-dimethylbutyl)-N'-phenyl-p-phenylenediamine quinone] which results in increased expression of CCL27A mRNA (PMID 38574660)
- [N-(1,3-dimethylbutyl)-N'-phenyl-1,4-phenylenediamine results in increased abundance of N-(1,3-dimethylbutyl)-N'-phenyl-p-phenylenediamine quinone] which results in increased expression of CCNA1 mRNA (PMID 38574660)
- [N-(1,3-dimethylbutyl)-N'-phenyl-1,4-phenylenediamine results in increased abundance of N-(1,3-dimethylbutyl)-N'-phenyl-p-phenylenediamine quinone] which results in decreased expression of CCNDBP1 mRNA (PMID 38574660)
- [N-(1,3-dimethylbutyl)-N'-phenyl-1,4-phenylenediamine results in increased abundance of N-(1,3-dimethylbutyl)-N'-phenyl-p-phenylenediamine quinone] which results in decreased expression of CCNE2 mRNA (PMID 38574660)
- [N-(1,3-dimethylbutyl)-N'-phenyl-1,4-phenylenediamine results in increased abundance of N-(1,3-dimethylbutyl)-N'-phenyl-p-phenylenediamine quinone] which results in increased expression of CCR6 mRNA (PMID 38574660)
- [N-(1,3-dimethylbutyl)-N'-phenyl-1,4-phenylenediamine results in increased abundance of N-(1,3-dimethylbutyl)-N'-phenyl-p-phenylenediamine quinone] which results in increased expression of CD320 mRNA (PMID 38574660)
- [N-(1,3-dimethylbutyl)-N'-phenyl-1,4-phenylenediamine results in increased abundance of N-(1,3-dimethylbutyl)-N'-phenyl-p-phenylenediamine quinone] which results in increased expression of CD3D mRNA (PMID 38574660)
- [N-(1,3-dimethylbutyl)-N'-phenyl-1,4-phenylenediamine results in increased abundance of N-(1,3-dimethylbutyl)-N'-phenyl-p-phenylenediamine quinone] which results in increased expression of CDC34 mRNA (PMID 38574660)
- [N-(1,3-dimethylbutyl)-N'-phenyl-1,4-phenylenediamine results in increased abundance of N-(1,3-dimethylbutyl)-N'-phenyl-p-phenylenediamine quinone] which results in decreased expression of CDC40 mRNA (PMID 38574660)
- [N-(1,3-dimethylbutyl)-N'-phenyl-1,4-phenylenediamine results in increased abundance of N-(1,3-dimethylbutyl)-N'-phenyl-p-phenylenediamine quinone] which results in decreased expression of CDC42 mRNA (PMID 38574660)
- [N-(1,3-dimethylbutyl)-N'-phenyl-1,4-phenylenediamine results in increased abundance of N-(1,3-dimethylbutyl)-N'-phenyl-p-phenylenediamine quinone] which results in decreased expression of CDC42SE2 mRNA (PMID 38574660)
- [N-(1,3-dimethylbutyl)-N'-phenyl-1,4-phenylenediamine results in increased abundance of N-(1,3-dimethylbutyl)-N'-phenyl-p-phenylenediamine quinone] which results in decreased expression of CDCA7 mRNA (PMID 38574660)
- [N-(1,3-dimethylbutyl)-N'-phenyl-1,4-phenylenediamine results in increased abundance of N-(1,3-dimethylbutyl)-N'-phenyl-p-phenylenediamine quinone] which results in decreased expression of CDH5 mRNA (PMID 38574660)
- [N-(1,3-dimethylbutyl)-N'-phenyl-1,4-phenylenediamine results in increased abundance of N-(1,3-dimethylbutyl)-N'-phenyl-p-phenylenediamine quinone] which results in increased expression of CDHR4 mRNA (PMID 38574660)
- [N-(1,3-dimethylbutyl)-N'-phenyl-1,4-phenylenediamine results in increased abundance of N-(1,3-dimethylbutyl)-N'-phenyl-p-phenylenediamine quinone] which results in increased expression of CDK16 mRNA (PMID 38574660)
- [N-(1,3-dimethylbutyl)-N'-phenyl-1,4-phenylenediamine results in increased abundance of N-(1,3-dimethylbutyl)-N'-phenyl-p-phenylenediamine quinone] which results in increased expression of CDK20 mRNA (PMID 38574660)
- [N-(1,3-dimethylbutyl)-N'-phenyl-1,4-phenylenediamine results in increased abundance of N-(1,3-dimethylbutyl)-N'-phenyl-p-phenylenediamine quinone] which results in decreased expression of CDX1 mRNA (PMID 38574660)
- [N-(1,3-dimethylbutyl)-N'-phenyl-1,4-phenylenediamine results in increased abundance of N-(1,3-dimethylbutyl)-N'-phenyl-p-phenylenediamine quinone] which results in increased expression of CEBPB mRNA (PMID 38574660)
- [N-(1,3-dimethylbutyl)-N'-phenyl-1,4-phenylenediamine results in increased abundance of N-(1,3-dimethylbutyl)-N'-phenyl-p-phenylenediamine quinone] which results in decreased expression of CELF2 mRNA (PMID 38574660)
- [N-(1,3-dimethylbutyl)-N'-phenyl-1,4-phenylenediamine results in increased abundance of N-(1,3-dimethylbutyl)-N'-phenyl-p-phenylenediamine quinone] which results in increased expression of CELF5 mRNA (PMID 38574660)
- [N-(1,3-dimethylbutyl)-N'-phenyl-1,4-phenylenediamine results in increased abundance of N-(1,3-dimethylbutyl)-N'-phenyl-p-phenylenediamine quinone] which results in increased expression of CENPV mRNA (PMID 38574660)
- [N-(1,3-dimethylbutyl)-N'-phenyl-1,4-phenylenediamine results in increased abundance of N-(1,3-dimethylbutyl)-N'-phenyl-p-phenylenediamine quinone] which results in increased expression of CEP131 mRNA (PMID 38574660)
- [N-(1,3-dimethylbutyl)-N'-phenyl-1,4-phenylenediamine results in increased abundance of N-(1,3-dimethylbutyl)-N'-phenyl-p-phenylenediamine quinone] which results in decreased expression of CERS2 mRNA (PMID 38574660)
- [N-(1,3-dimethylbutyl)-N'-phenyl-1,4-phenylenediamine results in increased abundance of N-(1,3-dimethylbutyl)-N'-phenyl-p-phenylenediamine quinone] which results in decreased expression of CERS2 protein (PMID 38574660)
- [N-(1,3-dimethylbutyl)-N'-phenyl-1,4-phenylenediamine results in increased abundance of N-(1,3-dimethylbutyl)-N'-phenyl-p-phenylenediamine quinone] which results in increased expression of CFAP73 mRNA (PMID 38574660)
- [N-(1,3-dimethylbutyl)-N'-phenyl-1,4-phenylenediamine results in increased abundance of N-(1,3-dimethylbutyl)-N'-phenyl-p-phenylenediamine quinone] which results in decreased expression of CFLAR mRNA (PMID 38574660)
- [N-(1,3-dimethylbutyl)-N'-phenyl-1,4-phenylenediamine results in increased abundance of N-(1,3-dimethylbutyl)-N'-phenyl-p-phenylenediamine quinone] which results in decreased expression of CHD6 mRNA (PMID 38574660)
- [N-(1,3-dimethylbutyl)-N'-phenyl-1,4-phenylenediamine results in increased abundance of N-(1,3-dimethylbutyl)-N'-phenyl-p-phenylenediamine quinone] which results in increased expression of CHGB mRNA (PMID 38574660)
- [N-(1,3-dimethylbutyl)-N'-phenyl-1,4-phenylenediamine results in increased abundance of N-(1,3-dimethylbutyl)-N'-phenyl-p-phenylenediamine quinone] which results in increased expression of CHI3L1 mRNA (PMID 38574660)
- [N-(1,3-dimethylbutyl)-N'-phenyl-1,4-phenylenediamine results in increased abundance of N-(1,3-dimethylbutyl)-N'-phenyl-p-phenylenediamine quinone] which results in decreased expression of CHRNA5 mRNA (PMID 38574660)
- [N-(1,3-dimethylbutyl)-N'-phenyl-1,4-phenylenediamine results in increased abundance of N-(1,3-dimethylbutyl)-N'-phenyl-p-phenylenediamine quinone] which results in decreased expression of CHUK mRNA (PMID 38574660)
- [N-(1,3-dimethylbutyl)-N'-phenyl-1,4-phenylenediamine results in increased abundance of N-(1,3-dimethylbutyl)-N'-phenyl-p-phenylenediamine quinone] which results in increased expression of CIMIP3 mRNA (PMID 38574660)
- [N-(1,3-dimethylbutyl)-N'-phenyl-1,4-phenylenediamine results in increased abundance of N-(1,3-dimethylbutyl)-N'-phenyl-p-phenylenediamine quinone] which results in increased expression of CIZ1 mRNA (PMID 38574660)
- [N-(1,3-dimethylbutyl)-N'-phenyl-1,4-phenylenediamine results in increased abundance of N-(1,3-dimethylbutyl)-N'-phenyl-p-phenylenediamine quinone] which results in increased expression of CKM mRNA (PMID 38574660)
- [N-(1,3-dimethylbutyl)-N'-phenyl-1,4-phenylenediamine results in increased abundance of N-(1,3-dimethylbutyl)-N'-phenyl-p-phenylenediamine quinone] which results in decreased expression of CLCN5 mRNA (PMID 38574660)
- [N-(1,3-dimethylbutyl)-N'-phenyl-1,4-phenylenediamine results in increased abundance of N-(1,3-dimethylbutyl)-N'-phenyl-p-phenylenediamine quinone] which results in increased expression of CLDN3 mRNA (PMID 38574660)
- [N-(1,3-dimethylbutyl)-N'-phenyl-1,4-phenylenediamine results in increased abundance of N-(1,3-dimethylbutyl)-N'-phenyl-p-phenylenediamine quinone] which results in decreased expression of CLEC12A mRNA (PMID 38574660)
- [N-(1,3-dimethylbutyl)-N'-phenyl-1,4-phenylenediamine results in increased abundance of N-(1,3-dimethylbutyl)-N'-phenyl-p-phenylenediamine quinone] which results in decreased expression of CLEC12B mRNA (PMID 38574660)
- [N-(1,3-dimethylbutyl)-N'-phenyl-1,4-phenylenediamine results in increased abundance of N-(1,3-dimethylbutyl)-N'-phenyl-p-phenylenediamine quinone] which results in decreased expression of CLK1 mRNA (PMID 38574660)
- [N-(1,3-dimethylbutyl)-N'-phenyl-1,4-phenylenediamine results in increased abundance of N-(1,3-dimethylbutyl)-N'-phenyl-p-phenylenediamine quinone] which results in decreased expression of CLOCK mRNA (PMID 38574660)
- [N-(1,3-dimethylbutyl)-N'-phenyl-1,4-phenylenediamine results in increased abundance of N-(1,3-dimethylbutyl)-N'-phenyl-p-phenylenediamine quinone] which results in decreased expression of CNEP1R1 mRNA (PMID 38574660)
- [N-(1,3-dimethylbutyl)-N'-phenyl-1,4-phenylenediamine results in increased abundance of N-(1,3-dimethylbutyl)-N'-phenyl-p-phenylenediamine quinone] which results in decreased expression of CNTNAP4 mRNA (PMID 38574660)
- [N-(1,3-dimethylbutyl)-N'-phenyl-1,4-phenylenediamine results in increased abundance of N-(1,3-dimethylbutyl)-N'-phenyl-p-phenylenediamine quinone] which results in decreased expression of COBLL1 mRNA (PMID 38574660)
- [N-(1,3-dimethylbutyl)-N'-phenyl-1,4-phenylenediamine results in increased abundance of N-(1,3-dimethylbutyl)-N'-phenyl-p-phenylenediamine quinone] which results in increased expression of COL20A1 mRNA (PMID 38574660)
- [N-(1,3-dimethylbutyl)-N'-phenyl-1,4-phenylenediamine results in increased abundance of N-(1,3-dimethylbutyl)-N'-phenyl-p-phenylenediamine quinone] which results in increased expression of COL2A1 mRNA (PMID 38574660)
- [N-(1,3-dimethylbutyl)-N'-phenyl-1,4-phenylenediamine results in increased abundance of N-(1,3-dimethylbutyl)-N'-phenyl-p-phenylenediamine quinone] which results in increased expression of COL6A2 mRNA (PMID 38574660)
- [N-(1,3-dimethylbutyl)-N'-phenyl-1,4-phenylenediamine results in increased abundance of N-(1,3-dimethylbutyl)-N'-phenyl-p-phenylenediamine quinone] which results in increased expression of COMP mRNA (PMID 38574660)
- [N-(1,3-dimethylbutyl)-N'-phenyl-1,4-phenylenediamine results in increased abundance of N-(1,3-dimethylbutyl)-N'-phenyl-p-phenylenediamine quinone] which results in increased expression of COQ4 mRNA (PMID 38574660)
- [N-(1,3-dimethylbutyl)-N'-phenyl-1,4-phenylenediamine results in increased abundance of N-(1,3-dimethylbutyl)-N'-phenyl-p-phenylenediamine quinone] which results in decreased expression of COQ8A mRNA (PMID 38574660)
- [N-(1,3-dimethylbutyl)-N'-phenyl-1,4-phenylenediamine results in increased abundance of N-(1,3-dimethylbutyl)-N'-phenyl-p-phenylenediamine quinone] which results in decreased expression of CORIN mRNA (PMID 38574660)
- [N-(1,3-dimethylbutyl)-N'-phenyl-1,4-phenylenediamine results in increased abundance of N-(1,3-dimethylbutyl)-N'-phenyl-p-phenylenediamine quinone] which results in decreased expression of COX1 mRNA (PMID 38574660)
- [N-(1,3-dimethylbutyl)-N'-phenyl-1,4-phenylenediamine results in increased abundance of N-(1,3-dimethylbutyl)-N'-phenyl-p-phenylenediamine quinone] which results in decreased expression of COX2 mRNA (PMID 38574660)
- [N-(1,3-dimethylbutyl)-N'-phenyl-1,4-phenylenediamine results in increased abundance of N-(1,3-dimethylbutyl)-N'-phenyl-p-phenylenediamine quinone] which results in decreased expression of COX3 mRNA (PMID 38574660)
- [N-(1,3-dimethylbutyl)-N'-phenyl-1,4-phenylenediamine results in increased abundance of N-(1,3-dimethylbutyl)-N'-phenyl-p-phenylenediamine quinone] which results in increased expression of COX6B2 mRNA (PMID 38574660)
- [N-(1,3-dimethylbutyl)-N'-phenyl-1,4-phenylenediamine results in increased abundance of N-(1,3-dimethylbutyl)-N'-phenyl-p-phenylenediamine quinone] which results in decreased expression of CPE mRNA (PMID 38574660)
- [N-(1,3-dimethylbutyl)-N'-phenyl-1,4-phenylenediamine results in increased abundance of N-(1,3-dimethylbutyl)-N'-phenyl-p-phenylenediamine quinone] which results in decreased expression of CPEB1 mRNA (PMID 38574660)
- [N-(1,3-dimethylbutyl)-N'-phenyl-1,4-phenylenediamine results in increased abundance of N-(1,3-dimethylbutyl)-N'-phenyl-p-phenylenediamine quinone] which results in decreased expression of CPNE3 mRNA (PMID 38574660)
- [N-(1,3-dimethylbutyl)-N'-phenyl-1,4-phenylenediamine results in increased abundance of N-(1,3-dimethylbutyl)-N'-phenyl-p-phenylenediamine quinone] which results in decreased expression of CPSF6 mRNA (PMID 38574660)
- [N-(1,3-dimethylbutyl)-N'-phenyl-1,4-phenylenediamine results in increased abundance of N-(1,3-dimethylbutyl)-N'-phenyl-p-phenylenediamine quinone] which results in decreased expression of CR2 mRNA (PMID 38574660)
- [N-(1,3-dimethylbutyl)-N'-phenyl-1,4-phenylenediamine results in increased abundance of N-(1,3-dimethylbutyl)-N'-phenyl-p-phenylenediamine quinone] which results in decreased expression of CREG1 mRNA (PMID 38574660)
- [N-(1,3-dimethylbutyl)-N'-phenyl-1,4-phenylenediamine results in increased abundance of N-(1,3-dimethylbutyl)-N'-phenyl-p-phenylenediamine quinone] which results in increased expression of CRIP2 mRNA (PMID 38574660)
- [N-(1,3-dimethylbutyl)-N'-phenyl-1,4-phenylenediamine results in increased abundance of N-(1,3-dimethylbutyl)-N'-phenyl-p-phenylenediamine quinone] which results in decreased expression of CSNK2A1 mRNA (PMID 38574660)
- [N-(1,3-dimethylbutyl)-N'-phenyl-1,4-phenylenediamine results in increased abundance of N-(1,3-dimethylbutyl)-N'-phenyl-p-phenylenediamine quinone] which results in increased expression of CSNK2B mRNA (PMID 38574660)
- [N-(1,3-dimethylbutyl)-N'-phenyl-1,4-phenylenediamine results in increased abundance of N-(1,3-dimethylbutyl)-N'-phenyl-p-phenylenediamine quinone] which results in increased expression of CSRNP2 mRNA (PMID 38574660)
- [N-(1,3-dimethylbutyl)-N'-phenyl-1,4-phenylenediamine results in increased abundance of N-(1,3-dimethylbutyl)-N'-phenyl-p-phenylenediamine quinone] which results in decreased expression of CST9 mRNA (PMID 38574660)
- [N-(1,3-dimethylbutyl)-N'-phenyl-1,4-phenylenediamine results in increased abundance of N-(1,3-dimethylbutyl)-N'-phenyl-p-phenylenediamine quinone] which results in increased expression of CSTL1 mRNA (PMID 38574660)
- [N-(1,3-dimethylbutyl)-N'-phenyl-1,4-phenylenediamine results in increased abundance of N-(1,3-dimethylbutyl)-N'-phenyl-p-phenylenediamine quinone] which results in increased expression of CTAG2 mRNA (PMID 38574660)
- [N-(1,3-dimethylbutyl)-N'-phenyl-1,4-phenylenediamine results in increased abundance of N-(1,3-dimethylbutyl)-N'-phenyl-p-phenylenediamine quinone] which results in decreased expression of CTDSP1 mRNA (PMID 38574660)
- [N-(1,3-dimethylbutyl)-N'-phenyl-1,4-phenylenediamine results in increased abundance of N-(1,3-dimethylbutyl)-N'-phenyl-p-phenylenediamine quinone] which results in decreased expression of CTNNAL1 mRNA (PMID 38574660)
- [N-(1,3-dimethylbutyl)-N'-phenyl-1,4-phenylenediamine results in increased abundance of N-(1,3-dimethylbutyl)-N'-phenyl-p-phenylenediamine quinone] which results in decreased expression of CTPS mRNA (PMID 38574660)
- [N-(1,3-dimethylbutyl)-N'-phenyl-1,4-phenylenediamine results in increased abundance of N-(1,3-dimethylbutyl)-N'-phenyl-p-phenylenediamine quinone] which results in decreased expression of CTSB mRNA (PMID 38574660)
- [N-(1,3-dimethylbutyl)-N'-phenyl-1,4-phenylenediamine results in increased abundance of N-(1,3-dimethylbutyl)-N'-phenyl-p-phenylenediamine quinone] which results in decreased expression of CTSC mRNA (PMID 38574660)
- [N-(1,3-dimethylbutyl)-N'-phenyl-1,4-phenylenediamine results in increased abundance of N-(1,3-dimethylbutyl)-N'-phenyl-p-phenylenediamine quinone] which results in decreased expression of CTSL mRNA (PMID 38574660)
- [N-(1,3-dimethylbutyl)-N'-phenyl-1,4-phenylenediamine results in increased abundance of N-(1,3-dimethylbutyl)-N'-phenyl-p-phenylenediamine quinone] which results in decreased expression of CUL2 mRNA (PMID 38574660)
- [N-(1,3-dimethylbutyl)-N'-phenyl-1,4-phenylenediamine results in increased abundance of N-(1,3-dimethylbutyl)-N'-phenyl-p-phenylenediamine quinone] which results in decreased expression of CWC22 mRNA (PMID 38574660)
- [N-(1,3-dimethylbutyl)-N'-phenyl-1,4-phenylenediamine results in increased abundance of N-(1,3-dimethylbutyl)-N'-phenyl-p-phenylenediamine quinone] which results in decreased expression of CYB5R1 mRNA (PMID 38574660)
- [N-(1,3-dimethylbutyl)-N'-phenyl-1,4-phenylenediamine results in increased abundance of N-(1,3-dimethylbutyl)-N'-phenyl-p-phenylenediamine quinone] which results in decreased expression of CYP11A1 protein (PMID 38574660)
- [N-(1,3-dimethylbutyl)-N'-phenyl-1,4-phenylenediamine results in increased abundance of N-(1,3-dimethylbutyl)-N'-phenyl-p-phenylenediamine quinone] which results in increased expression of CYP4F41-PS mRNA (PMID 38574660)
- [N-(1,3-dimethylbutyl)-N'-phenyl-1,4-phenylenediamine results in increased abundance of N-(1,3-dimethylbutyl)-N'-phenyl-p-phenylenediamine quinone] which results in decreased expression of CYP7A1 mRNA (PMID 38574660)
- [N-(1,3-dimethylbutyl)-N'-phenyl-1,4-phenylenediamine results in increased abundance of N-(1,3-dimethylbutyl)-N'-phenyl-p-phenylenediamine quinone] which results in increased expression of CYPT1 mRNA (PMID 38574660)
- [N-(1,3-dimethylbutyl)-N'-phenyl-1,4-phenylenediamine results in increased abundance of N-(1,3-dimethylbutyl)-N'-phenyl-p-phenylenediamine quinone] which results in increased expression of CYPT3 mRNA (PMID 38574660)
- [N-(1,3-dimethylbutyl)-N'-phenyl-1,4-phenylenediamine results in increased abundance of N-(1,3-dimethylbutyl)-N'-phenyl-p-phenylenediamine quinone] which results in increased expression of CYSTM1 mRNA (PMID 38574660)
- [N-(1,3-dimethylbutyl)-N'-phenyl-1,4-phenylenediamine results in increased abundance of N-(1,3-dimethylbutyl)-N'-phenyl-p-phenylenediamine quinone] which results in decreased expression of CYTB mRNA (PMID 38574660)
- [N-(1,3-dimethylbutyl)-N'-phenyl-1,4-phenylenediamine results in increased abundance of N-(1,3-dimethylbutyl)-N'-phenyl-p-phenylenediamine quinone] which results in decreased expression of CZIB mRNA (PMID 38574660)
- [N-(1,3-dimethylbutyl)-N'-phenyl-1,4-phenylenediamine results in increased abundance of N-(1,3-dimethylbutyl)-N'-phenyl-p-phenylenediamine quinone] which results in decreased expression of DAB2 mRNA (PMID 38574660)
- [N-(1,3-dimethylbutyl)-N'-phenyl-1,4-phenylenediamine results in increased abundance of N-(1,3-dimethylbutyl)-N'-phenyl-p-phenylenediamine quinone] which results in increased expression of DACT2 mRNA (PMID 38574660)
- [N-(1,3-dimethylbutyl)-N'-phenyl-1,4-phenylenediamine results in increased abundance of N-(1,3-dimethylbutyl)-N'-phenyl-p-phenylenediamine quinone] which results in increased expression of DAD1 mRNA (PMID 38574660)
- [N-(1,3-dimethylbutyl)-N'-phenyl-1,4-phenylenediamine results in increased abundance of N-(1,3-dimethylbutyl)-N'-phenyl-p-phenylenediamine quinone] which results in increased expression of DAND5 mRNA (PMID 38574660)
- [N-(1,3-dimethylbutyl)-N'-phenyl-1,4-phenylenediamine results in increased abundance of N-(1,3-dimethylbutyl)-N'-phenyl-p-phenylenediamine quinone] which results in increased expression of DBN1 mRNA (PMID 38574660)
- [N-(1,3-dimethylbutyl)-N'-phenyl-1,4-phenylenediamine results in increased abundance of N-(1,3-dimethylbutyl)-N'-phenyl-p-phenylenediamine quinone] which results in decreased expression of DBT mRNA (PMID 38574660)
- [N-(1,3-dimethylbutyl)-N'-phenyl-1,4-phenylenediamine results in increased abundance of N-(1,3-dimethylbutyl)-N'-phenyl-p-phenylenediamine quinone] which results in decreased expression of DCLRE1C mRNA (PMID 38574660)
- [N-(1,3-dimethylbutyl)-N'-phenyl-1,4-phenylenediamine results in increased abundance of N-(1,3-dimethylbutyl)-N'-phenyl-p-phenylenediamine quinone] which results in decreased expression of DCP2 mRNA (PMID 38574660)
- [N-(1,3-dimethylbutyl)-N'-phenyl-1,4-phenylenediamine results in increased abundance of N-(1,3-dimethylbutyl)-N'-phenyl-p-phenylenediamine quinone] which results in decreased expression of DCUN1D2 mRNA (PMID 38574660)
- [N-(1,3-dimethylbutyl)-N'-phenyl-1,4-phenylenediamine results in increased abundance of N-(1,3-dimethylbutyl)-N'-phenyl-p-phenylenediamine quinone] which results in increased expression of DDA1 mRNA (PMID 38574660)
- [N-(1,3-dimethylbutyl)-N'-phenyl-1,4-phenylenediamine results in increased abundance of N-(1,3-dimethylbutyl)-N'-phenyl-p-phenylenediamine quinone] which results in decreased expression of DDB2 mRNA (PMID 38574660)
- [N-(1,3-dimethylbutyl)-N'-phenyl-1,4-phenylenediamine results in increased abundance of N-(1,3-dimethylbutyl)-N'-phenyl-p-phenylenediamine quinone] which results in increased expression of DDIT3 mRNA (PMID 38574660)
- [N-(1,3-dimethylbutyl)-N'-phenyl-1,4-phenylenediamine results in increased abundance of N-(1,3-dimethylbutyl)-N'-phenyl-p-phenylenediamine quinone] which results in decreased expression of DDX10 mRNA (PMID 38574660)
- [N-(1,3-dimethylbutyl)-N'-phenyl-1,4-phenylenediamine results in increased abundance of N-(1,3-dimethylbutyl)-N'-phenyl-p-phenylenediamine quinone] which results in decreased expression of DDX3X mRNA (PMID 38574660)
- [N-(1,3-dimethylbutyl)-N'-phenyl-1,4-phenylenediamine results in increased abundance of N-(1,3-dimethylbutyl)-N'-phenyl-p-phenylenediamine quinone] which results in decreased expression of DDX3Y mRNA (PMID 38574660)
- [N-(1,3-dimethylbutyl)-N'-phenyl-1,4-phenylenediamine results in increased abundance of N-(1,3-dimethylbutyl)-N'-phenyl-p-phenylenediamine quinone] which results in increased expression of DDX49 mRNA (PMID 38574660)
- [N-(1,3-dimethylbutyl)-N'-phenyl-1,4-phenylenediamine results in increased abundance of N-(1,3-dimethylbutyl)-N'-phenyl-p-phenylenediamine quinone] which results in decreased expression of DENND6A mRNA (PMID 38574660)
- [N-(1,3-dimethylbutyl)-N'-phenyl-1,4-phenylenediamine results in increased abundance of N-(1,3-dimethylbutyl)-N'-phenyl-p-phenylenediamine quinone] which results in increased expression of DHRS4 mRNA (PMID 38574660)
- [N-(1,3-dimethylbutyl)-N'-phenyl-1,4-phenylenediamine results in increased abundance of N-(1,3-dimethylbutyl)-N'-phenyl-p-phenylenediamine quinone] which results in decreased expression of DIAPH2 mRNA (PMID 38574660)
- [N-(1,3-dimethylbutyl)-N'-phenyl-1,4-phenylenediamine results in increased abundance of N-(1,3-dimethylbutyl)-N'-phenyl-p-phenylenediamine quinone] which results in decreased expression of DICER1 mRNA (PMID 38574660)
- [N-(1,3-dimethylbutyl)-N'-phenyl-1,4-phenylenediamine results in increased abundance of N-(1,3-dimethylbutyl)-N'-phenyl-p-phenylenediamine quinone] which results in decreased expression of DIS3 mRNA (PMID 38574660)
- [N-(1,3-dimethylbutyl)-N'-phenyl-1,4-phenylenediamine results in increased abundance of N-(1,3-dimethylbutyl)-N'-phenyl-p-phenylenediamine quinone] which results in increased expression of DLGAP3 mRNA (PMID 38574660)
- [N-(1,3-dimethylbutyl)-N'-phenyl-1,4-phenylenediamine results in increased abundance of N-(1,3-dimethylbutyl)-N'-phenyl-p-phenylenediamine quinone] which results in decreased expression of DLX1AS mRNA (PMID 38574660)
- [N-(1,3-dimethylbutyl)-N'-phenyl-1,4-phenylenediamine results in increased abundance of N-(1,3-dimethylbutyl)-N'-phenyl-p-phenylenediamine quinone] which results in decreased expression of DMRT1 mRNA (PMID 38574660)
- [N-(1,3-dimethylbutyl)-N'-phenyl-1,4-phenylenediamine results in increased abundance of N-(1,3-dimethylbutyl)-N'-phenyl-p-phenylenediamine quinone] which results in decreased expression of DMRTA1 mRNA (PMID 38574660)
- [N-(1,3-dimethylbutyl)-N'-phenyl-1,4-phenylenediamine results in increased abundance of N-(1,3-dimethylbutyl)-N'-phenyl-p-phenylenediamine quinone] which results in increased expression of DMRTB1 mRNA (PMID 38574660)
- [N-(1,3-dimethylbutyl)-N'-phenyl-1,4-phenylenediamine results in increased abundance of N-(1,3-dimethylbutyl)-N'-phenyl-p-phenylenediamine quinone] which results in decreased expression of DMXL1 mRNA (PMID 38574660)
- [N-(1,3-dimethylbutyl)-N'-phenyl-1,4-phenylenediamine results in increased abundance of N-(1,3-dimethylbutyl)-N'-phenyl-p-phenylenediamine quinone] which results in increased expression of DNAI2 mRNA (PMID 38574660)
- [N-(1,3-dimethylbutyl)-N'-phenyl-1,4-phenylenediamine results in increased abundance of N-(1,3-dimethylbutyl)-N'-phenyl-p-phenylenediamine quinone] which results in increased expression of DNAJB2 mRNA (PMID 38574660)
- [N-(1,3-dimethylbutyl)-N'-phenyl-1,4-phenylenediamine results in increased abundance of N-(1,3-dimethylbutyl)-N'-phenyl-p-phenylenediamine quinone] which results in increased expression of DNAJB3 mRNA (PMID 38574660)
- [N-(1,3-dimethylbutyl)-N'-phenyl-1,4-phenylenediamine results in increased abundance of N-(1,3-dimethylbutyl)-N'-phenyl-p-phenylenediamine quinone] which results in increased expression of DNAJC4 mRNA (PMID 38574660)
- [N-(1,3-dimethylbutyl)-N'-phenyl-1,4-phenylenediamine results in increased abundance of N-(1,3-dimethylbutyl)-N'-phenyl-p-phenylenediamine quinone] which results in increased expression of DNAL4 mRNA (PMID 38574660)
- [N-(1,3-dimethylbutyl)-N'-phenyl-1,4-phenylenediamine results in increased abundance of N-(1,3-dimethylbutyl)-N'-phenyl-p-phenylenediamine quinone] which results in increased expression of DNALI1 mRNA (PMID 38574660)
- [N-(1,3-dimethylbutyl)-N'-phenyl-1,4-phenylenediamine results in increased abundance of N-(1,3-dimethylbutyl)-N'-phenyl-p-phenylenediamine quinone] which results in decreased expression of DNM1L mRNA (PMID 38574660)
- [N-(1,3-dimethylbutyl)-N'-phenyl-1,4-phenylenediamine results in increased abundance of N-(1,3-dimethylbutyl)-N'-phenyl-p-phenylenediamine quinone] which results in decreased expression of DNMT3C mRNA (PMID 38574660)
- [N-(1,3-dimethylbutyl)-N'-phenyl-1,4-phenylenediamine results in increased abundance of N-(1,3-dimethylbutyl)-N'-phenyl-p-phenylenediamine quinone] which results in increased expression of DNPH1 mRNA (PMID 38574660)
- [N-(1,3-dimethylbutyl)-N'-phenyl-1,4-phenylenediamine results in increased abundance of N-(1,3-dimethylbutyl)-N'-phenyl-p-phenylenediamine quinone] which results in decreased expression of DOP1A mRNA (PMID 38574660)
